# Zuclopenthixol dihydrochloride
KEGG drug D08693
Also called: Clopixol (TN)

## Properties
* Formula: C22H25ClN2OS. 2HCl
* Exact mass: 472.0910
* Mol weight: 473.88

## Efficacy
* Antipsychotic, Neuroleptic, Dopamine receptor antagonist

## Targets
* DRD1
* DRD2

## Pathways of the targets
* Neuroactive ligand-receptor interaction (hsa04080)
* Dopaminergic synapse (hsa04728)

## Metabolism
* Enzyme: CYP2D6

## Class
* Neuropsychiatric agent
* DG01478  Dopamine antagonist
* Metabolizing enzyme substrate
* DG01644  CYP2D6 substrate

## Classification
* Anatomical Therapeutic Chemical (ATC) classification > N NERVOUS SYSTEM > N05 PSYCHOLEPTICS > N05A ANTIPSYCHOTICS > N05AF Thioxanthene derivatives > N05AF05 Zuclopenthixol
* Drug groups > Neuropsychiatric agent > DG01478  Dopamine antagonist > DG00896  Zuclopenthixol
* Drug groups > Metabolizing enzyme substrate > DG01644  CYP2D6 substrate > DG00896  Zuclopenthixol
* Target-based classification of drugs > G Protein-coupled receptors > Rhodopsin family > Dopamine > DRD1
* Target-based classification of drugs > G Protein-coupled receptors > Rhodopsin family > Dopamine > DRD2
* Drug metabolizing enzymes and transporters [br08309.html] > Drug metabolizing enzymes

## Comment
* Thioxanthene derivative
* ATC code: N05AF05
* Chemical structure group: DG00896

## Cross-references
* CAS: 633-59-0
* PubChem: 96025376
* LigandBox: D08693
